# Norrie disease
KEGG disease H02045
Category: Congenital malformation

Norrie disease is a severe X-linked recessive form of congenital blindness, which in about one-half of the cases is accompanied by mental retardation and deafness. Mutations in NDP have been reported.

[Genes]
NDP (norrin cystine knot growth factor NDP)

[Classification]
Human diseases in ICD-11 classification > 20 Developmental anomalies > Multiple developmental anomalies or syndromes > LD21  Syndromes with eye anomalies as a major feature

[Cross-references]
ICD-11: LD21.Y
MeSH: C537849
OMIM: 310600

[References]
Schuback DE et al. Mutations in the Norrie disease gene. Hum Mutat 5:285-92 (1995) PMID:7627181
